Possible Homo sapiens genes, matched automatically to the figure's text: TNF, IL1A, IL1B

Caption: Diagram demonstrating the basic principles of the ‘cholinergic anti inflammatory pathway’. Cytokines such as those of the TNF and IL-1 family released from inflamed tissue activate the sensory (afferent) vagus nerve relaying information of the occurring inflammation to the brain. Subsequent (motor) efferent vagal nerve activity then leads to ACh release within the inflamed peripheral tissues lying proximal to the nerve. The free ACh then binds to the α7AChRs on immune competent cells and down regulates localised inflammation (Adapted from Pavlov et al. [])
Paper: Acetylcholine and the alpha 7 nicotinic receptor: a potential therapeutic target for the treatment of periodontal disease?. Noha Zoheir, et al. Inflamm Res. ;61(9):915-926. PMC3786254, Fig. 2
Pathway figure: Diagram demonstrating the basic principles of the ‘cholinergic anti inflammatory pathway’
